Reaction: 1-20:5(5Z,8Z,11Z,14Z,17Z)-2-lysophosphatidylcholine + Triacylglycerol (18:1(9Z)/16:0/16:0) = Phosphatidylcholine(20:5(5Z,8Z,11Z,14Z,17Z)/16:0) + 1,2-Diacyl-sn-glycerol (1-(9Z)-octadecenoyl,2-hexadecanoyl, 18:1(9Z)/16:0)
Not balanced or not checked.

The same reaction in each source database:
- BiGG: 1-20:5(5Z,8Z,11Z,14Z,17Z)-2-lysophosphatidylcholine + Triacylglycerol (18:1(9Z)/16:0/16:0) = 1,2-Diacyl-sn-glycerol (1-(9Z)-octadecenoyl,2-hexadecanoyl, 18:1(9Z)/16:0) + Phosphatidylcholine(20:5(5Z,8Z,11Z,14Z,17Z)/16:0)

Names: Phospholipid: diacylglycerol acyltransferase (18:1(9Z)/16:0/16:0)

Source identifiers: BiGG PLDAGAT_OLE_PALM_PALM_PC_6_c
MetaNetX MNXR161857
